Schematic representation of miR-20b-mediated regulation of the NFAT signaling pathway through repression of NFAT5 and CAMTA1
miR-20b Inhibits T Cell Proliferation and Activation via NFAT Signaling Pathway in Thymoma-Associated Myasthenia Gravis. Yanzhong Xin, et al. Biomed Res Int. 2016;2016:9595718. PMC5090074, F7

Text mining of the figure suggests these Homo sapiens genes: PPP3CA, PPP3R1, PPP3R2, PPP3CB, PPP3CC, NFAT5
